# alpha-D-galactose-1-phosphate phosphohydrolase
KEGG reaction R10622

[Equation]
alpha-D-Galactose 1-phosphate + H2O <=> D-Galactose + Orthophosphate

[Compounds]
* H2O (C00001, H2O)
* Orthophosphate (C00009, H3PO4)
* D-Galactose (C00124, C6H12O6)
* alpha-D-Galactose 1-phosphate (C00446, C6H13O9P)

[Substrate-product pairs]
* D-Galactose / alpha-D-Galactose 1-phosphate (RC00078)

[Enzymes]
* D-galactose 1-phosphate phosphatase (EC 3.1.3.94)

[Cross-references]
* RHEA: 29318
